Relations of Saccharomyces cerevisiae L-sorbose 1-phosphate in KEGG, through Pathway Commons
The pairs below are inferred automatically from reactions and complexes. Any citations are for those, not for the pair itself.

L-sorbose 1-phosphate is produced from D-glucitol 6-phosphate.
L-sorbose 1-phosphate is used to produce D-glucitol 6-phosphate.